sult1st9 (ZFIN:ZDB-GENE-081105-79)
GO-CAM causal activity model. Organism: Danio rerio.

Annotated activities:
- sult1st9 has sulfotransferase activity [PMID 22360938]